# small nucleolar RNA SNORD57
KEGG ortholog K14877
Symbol: SNORD57, U57, SNR51

[Genes in model organisms]
- Homo sapiens (human): SNORD57
- Mus musculus (house mouse): Snord57
- Saccharomyces cerevisiae (budding yeast): SNR51
- Rattus norvegicus (rat): Snord57
